N(6)-(2E)-butenoyl-L-lysyl-[protein] (cpd42512) in ModelSEED biochemistry

Formed in:
- Crotonyl-CoA + L-lysyl-[protein] <=> CoA + H+ + N(6)-(2E)-butenoyl-L-lysyl-[protein] (rxn53594)
Consumed in:
- H2O + N(6)-(2E)-butenoyl-L-lysyl-[protein] <=> 2-Butenoate + L-lysyl-[protein] (rxn56677)
- H2O + NAD + N(6)-(2E)-butenoyl-L-lysyl-[protein] <=> Nicotinamide + 2''-O-(2E)-but-2-enoyl-ADP-D-ribose + L-lysyl-[protein] (rxn56693)